ERK cascade ( Insulin receptor signaling )
Source: INOH, through Pathway Commons. Organism: Homo sapiens.
These relations were computed from reaction records, so a cited paper may support only one of the underlying steps. Where INOH names a whole class, such as kinases, every member is listed, tested or not.

Binary relations derived from the pathway's reactions:
MAP2K1 changes the state of MAPK1 [PMID 1330321, 1381507, 3287375, 7559390, 7651428, 7898932 and 983 more]; MAPK3 [PMID 1330321, 1381507, 1835084, 3287375, 7535768, 7559390 and 1109 more].
MAP2K2 changes the state of MAPK1 [PMID 1330321, 1381507, 3287375, 7559390, 7651428, 7898932 and 154 more]; MAPK3 [PMID 1330321, 1381507, 1835084, 3287375, 7535768, 7559390 and 1099 more].
Each of MAPK1, MAPK3 changes the state of ELK1 [PMID 7588619, 7889942, 8007980, 8262053, 8386592, 8477450 and 45 more].
MAP2K1 controls phosphorylation of MAPK1 [PMID 1330321, 1381507, 7559390, 7651428, 7898932, 7992057 and 938 more]; MAPK3 [PMID 1330321, 1381507, 1835084, 7535768, 7559390, 7651428 and 1060 more].
MAP2K2 controls phosphorylation of MAPK1 [PMID 1330321, 1381507, 7559390, 7651428, 7898932, 7992057 and 110 more]; MAPK3 [PMID 1330321, 1381507, 1835084, 7535768, 7559390, 7651428 and 1059 more].
Each of MAPK1, MAPK3 controls phosphorylation of ELK1 [PMID 7588619, 7889942, 8007980, 8262053, 8386592, 8477450 and 42 more].

Genes (5): ELK1, MAP2K1, MAP2K2, MAPK1, MAPK3